Reaction: CMP-N-acetylneuraminate:1,2-diacyl-3-beta-D-galactosyl-sn-glycerol N-acetylneuraminyltransferase
KEGG reaction R03468

Equation:
CMP-N-acetylneuraminate + 1,2-Diacyl-3-beta-D-galactosyl-sn-glycerol <=> CMP + 1,2-Diacyl-3-[3-(alpha-D-N-acetylneuraminyl)-beta-D-galactosyl]-sn-glycerol

Compounds:
  CMP (C00055, C9H14N3O8P)
  CMP-N-acetylneuraminate (C00128, C20H31N4O16P)
  1,2-Diacyl-3-beta-D-galactosyl-sn-glycerol (C03692, C11H16O10R2)
  1,2-Diacyl-3-[3-(alpha-D-N-acetylneuraminyl)-beta-D-galactosyl]-sn-glycerol (C04872, C22H33NO18R2)

Substrate-product pairs:
  CMP / CMP-N-acetylneuraminate (RC00009)
  1,2-Diacyl-3-beta-D-galactosyl-sn-glycerol / 1,2-Diacyl-3-[3-(alpha-D-N-acetylneuraminyl)-beta-D-galactosyl]-sn-glycerol (RC00077)

Pathways:
  Glycerolipid metabolism (map00561)

Enzymes:
  2.4.99.6 Transferred to (EC 2.4.3.5)

Cross-references:
  RHEA: 11667
